flt4 (ZFIN:ZDB-GENE-980526-326)
Organism: Danio rerio
Type: Gene Ontology causal activity model

Annotated activities:
- flt4 has identical protein binding; input flt4 [PMID 27621059]
- flt4 acts causally upstream of or within venous blood vessel development [PMID 19906867]
- flt4 acts causally upstream of or within selective angioblast sprouting [PMID 19815777]
- flt4 acts causally upstream of or within lymphatic endothelial cell differentiation [PMID 27621059]
- flt4 acts causally upstream of or within lymphangiogenesis [PMID 27621059]
- flt4 acts causally upstream of or within angiogenesis [PMID 16617120]
- flt4 acts causally upstream of or within motor neuron axon guidance [PMID 24046321]
- flt4 acts causally upstream of or within vasculature development [PMID 25533206]
- flt4 acts causally upstream of or within regulation of vascular endothelial growth factor signaling pathway [PMID 29550364]
- flt4 acts causally upstream of or within sprouting angiogenesis [PMID 22340502]
- flt4 acts causally upstream of or within lymph vessel development [PMID 29550364]
- flt4 acts causally upstream of or within venous endothelial cell migration involved in lymph vessel development [PMID 24523457]
- flt4 acts causally upstream of or within lymph vessel morphogenesis [PMID 27621059]
- flt4 acts causally upstream of or within vascular endothelial growth factor receptor signaling pathway [PMID 22007135]
- flt4 acts causally upstream of or within regulation of vascular endothelial growth factor receptor signaling pathway [PMID 25294789]